RHEA:75667: (11Z,14Z,17Z)-eicosatrienoate + O2 = 12-hydroperoxy-(10E,14Z,17Z)-eicosatrienoate

Left side:
- (11Z,14Z,17Z)-eicosatrienoate [(11Z,14Z,17Z)-icosatrienoate]: CHEBI:77223; formula C20H33O2, charge -1; SMILES CC/C=C\C/C=C\C/C=C\CCCCCCCCCC(=O)[O-]
- O2 [dioxygen]: CHEBI:15379; formula O2, charge 0; SMILES O=O
Right side:
- 12-hydroperoxy-(10E,14Z,17Z)-eicosatrienoate [12-HPETrE(1−)]: CHEBI:194415; formula C20H33O4, charge -1; SMILES CC/C=C\C/C=C\CC(/C=C/CCCCCCCCC(=O)[O-])OO
Reaction SMILES (left to right): CC/C=C\C/C=C\C/C=C\CCCCCCCCCC(=O)[O-].O=O>>CC/C=C\C/C=C\CC(/C=C/CCCCCCCCC(=O)[O-])OO
Status: approved, chemically balanced.

Enzymes curated in Swiss-Prot (1 proteins, 1 organisms):
- Pyricularia oryzae (strain 70-15 / ATCC MYA-4617 / FGSC 8958) (Rice blast fungus) (Magnaporthe oryzae): MGG_10859, Bifunctional dioxygenase (DOX)-epoxy alcohol synthase (EAS) (G4N2X9; physiological direction left-to-right; experimental; PMID:25121983)

Literature: PMID:25121983
